EC 3.4.21.B5: mast cell protease 5 (BRENDA)
Reaction: endoprotease activity
Class: Hydrolases > Acting on peptide bonds (peptidases) > Serine endopeptidases
Synonyms: alpha-chymase, chymase1, chymase2, mast cell chymases 5, mast cell protease-5, MCP-5, MMCP-5, MMCP-5', rat mast cell protease 5, rMCP-5, S01.150

Protein in Mus musculus: Cma1 (P21844), Cma2 (Q8VDE7) [Chu 1992]; studied in [Huang 1991, Reynolds 1990, Abonia 2005, Simard 2009]; Cma1 (P21844) [McNeil 1991, Stevens 2017]
Natural substrates and products in Mus musculus: Protein + H2O -> ? [Chu 1992, Huang 1991, McNeil 1991, Reynolds 1990]; the enzyme mediates ischemia-reperfusion injury of mouse skeletal muscle [Abonia 2005]; Fibronectin + H2O -> ? [Stevens 2017]
Function in Mus musculus: malfunction (experimental arthritis is markedly reduced in enzyme-deficient mice relative to wild type mice) [Stevens 2017]; metabolism (the enzyme is needed to target translated mast cell carboxypeptidase A to the secretory granule along with heparin-containing serglycin proteoglycans. Alternately, the enzyme is needed to protect mast cell carboxypeptidase A from autolysis in the cell's granules) [Stevens 2017]
Source tissue in Mus musculus: intestine [Chu 1992]; mast cell [Chu 1992, Stevens 2017]; tongue [Chu 1992]; mast cell (of the connective tissue mast cell stage) [Huang 1991]; MTC cell [Huang 1991]; mast cell (serosal mast cells, Kirsten sarcoma virus-immortalized mast cells, and bone marrow-derived mast cells, but not in gastrointestinal mucosal mast cells of helmith-infected mice) [McNeil 1991]; mast cell (serosal mast cell and Kirsten sarcoma virus-immortalized mast cell) [Reynolds 1990]; skeletal muscle [Abonia 2005]; aorta [Simard 2009]; heart [Simard 2009]; lung [Simard 2009]
Post-translational modification in Mus musculus: glycoprotein (contains a novel, second potential N-glycosylation site) [Chu 1992]; glycoprotein (possible site for N-glycosylation at position 59) [Huang 1991]
Molecular weight in Mus musculus: 25400 Da (calculated from amino acid sequence) [Chu 1992]; 25000-26000 Da (SDS-PAGE) [Huang 1991]; 25270 Da (calculated from amino acid sequence) [Huang 1991]; 30000 Da (SDS-PAGE, MMCP-5'in serosal mast cells) [Reynolds 1990]; 31000 Da (SDS-PAGE, MMCP-5 in serosal mast cells and Kirsten sarcoma virus-immortalized mast cells) [Reynolds 1990]
pI in Mus musculus: 8.4 (calculated from amino acid sequence) [Huang 1991]
Cloning in Mus musculus: allelic variant MMCP-5.1 [McNeil 1991]; allelic variant MMCP-5.4 [McNeil 1991]
Names used in Mus musculus: chymase1 [Chu 1992]; chymase2 [Chu 1992]; S01.150 (Merops ID) [Chu 1992]; MMCP-5 [Huang 1991, McNeil 1991, Reynolds 1990]; MMCP-5' [Reynolds 1990]; mast cell chymases 5 [Simard 2009]; MCP-5 (MCP-5 is a alpha-chymase) [Simard 2009]; mast cell protease-5 [Stevens 2017]; MCP-5 [Stevens 2017]

Protein in Rattus norvegicus: Cma1 (P50339) [Karlson 2003]; studied in [De Filippis 2008, De Filippis 2014]
Natural substrates and products in Rattus norvegicus: Protein + H2O -> ? [Karlson 2003]; mast cell protease-5 is involved in sprouting and advance of new blood vessels [De Filippis 2008]
Substrates and products in Rattus norvegicus: succinyl-Ala-Ala-Pro-Ala-4-nitroanilide + H2O -> ? (highest activity) [Karlson 2003]; succinyl-Ala-Ala-Pro-Ile-4-nitroanilide + H2O -> ? [Karlson 2003]; succinyl-Ala-Ala-Pro-Leu-4-nitroanilide + H2O -> ? [Karlson 2003]; succinyl-Ala-Ala-Pro-Phe-4-nitroanilide + H2O -> ? (low activity) [Karlson 2003]; succinyl-Ala-Ala-Pro-Val-4-nitroanilide + H2O -> ? (highest activity) [Karlson 2003]
Inhibitors (-) in Rattus norvegicus: alpha-1-antitrypsin (forms a covalent complex with the enzyme, heparin protects complex formation) [Karlson 2003]; diisopropyl fluorophosphates (binds covalently to the enzyme) [Karlson 2003]; the CB1 and CB2 receptor agonists arachidonyl-20-chloroethylamide and 2-methyl-(1-propyl-1H-indol-3-yl)-1-naphthalenylmethanone (0.001-0.1 mg/ml) prevent the transcription and expression of mast cell protease-5 [De Filippis 2008]
KM in Rattus norvegicus: 3.1 mM for succinyl-Ala-Ala-Pro-Ile-4-nitroanilide (pH 8.5) [Karlson 2003]; 4 mM for succinyl-Ala-Ala-Pro-Val-4-nitroanilide (pH 8.5) [Karlson 2003]; 7.6 mM for succinyl-Ala-Ala-Pro-Ala-4-nitroanilide (pH 8.5) [Karlson 2003]
kcat in Rattus norvegicus: 0.0072 s-1 for succinyl-Ala-Ala-Pro-Ile-4-nitroanilide (pH 8.5) [Karlson 2003]; 0.017 s-1 for succinyl-Ala-Ala-Pro-Val-4-nitroanilide (pH 8.5) [Karlson 2003]; 0.029 s-1 for succinyl-Ala-Ala-Pro-Ala-4-nitroanilide (pH 8.5) [Karlson 2003]
Expression in Rattus norvegicus: down-regulated (the administration of palmitoylethanolamide (200, 400, and 800 mg/ml) significantly decreases mast cell protease-5 mRNA expression) [De Filippis 2014]; up-regulated (1% (w/v) lambda-carrageenan treatment results in accumulation of mast cell protease-5 transcript compared to saline) [De Filippis 2014]
Source tissue in Rattus norvegicus: mast cell [De Filippis 2008]; granulation tissue [De Filippis 2014]
Post-translational modification in Rattus norvegicus: glycoprotein [Karlson 2003]
Molecular weight in Rattus norvegicus: 25390 Da (calculated from amino acid sequence) [Karlson 2003]; 32000 Da (SDS-PAGE) [Karlson 2003]
Names used in Rattus norvegicus: alpha-chymase [Karlson 2003]; rat mast cell protease 5 [Karlson 2003]; rMCP-5 [Karlson 2003]; mast cell protease-5 [De Filippis 2008, De Filippis 2014]; MCP-5 [De Filippis 2008, De Filippis 2014]

References:
[Chu 1992] Chu, W.; Johnson, D.A.; Musich, P.R. Molecular cloning and characterization of mouse mast cell chymases (1992), Biochim. Biophys. Acta, 1121, 83-87.
[Huang 1991] Huang, R.Y.; Blom, T.; Hellman, L. Cloning and structural analysis of MMCP-1, MMCP-4 and MMCP-5, three mouse mast cell-specific serine proteases (1991), Eur. J. Immunol., 21, 1611-1621.
[McNeil 1991] McNeil, H.P.; Austen, K.F.; Somerville, L.L.; Gurish, M.F.; Stevens, R.L. Molecular cloning of the mouse mast cell protease-5 gene. A novel secretory granule protease expressed early in the differentiation of serosal mast cells (1991), J. Biol. Chem., 266, 20316-20322.
[Karlson 2003] Karlson, U.; Pejler, G.; Tomasini-Johansson, B.; Hellman, L. Extended substrate specificity of rat mast cell protease 5, a rodent alpha-chymase with elastase-like primary specificity (2003), J. Biol. Chem., 278, 39625-39631.
[Reynolds 1990] Reynolds, D.S.; Stevens, R.L.; Lane, W.S.; Carr, M.H.; Austen, K.F.; Serafin, W.E. Different mouse mast cell populations express various combinations of at least six distinct mast cell serine proteases (1990), Proc. Natl. Acad. Sci. USA, 87, 3230-3234.
[Abonia 2005] Abonia, J.P.; Friend, D.S.; Austen, W.G.; Moore, F.D.; Carroll, M.C.; Chan, R.; Afnan, J.; Humbles, A.; Gerard, C.; Knight, P.; Kanaoka, Y.; Yasuda, S.; Morokawa, N.; Austen, K.F.; Stevens, R.L.; Gurish, M.F. Mast cell protease 5 mediates ischemia-reperfusion injury of mouse skeletal muscle (2005), J. Immunol., 174, 7285-7291.
[De Filippis 2008] De Filippis, D.; Russo, A.; DAmico, A.; Esposito, G.; Pietropaolo, C.; Concetta, P.; Cinelli, M.; Russo, G.; Iuvone, T. Cannabinoids reduce granuloma-associated angiogenesis in rats by controlling transcription and expression of mast cell protease-5 (2008), Br. J. Pharmacol., 154, 1672-1679.
[Simard 2009] Simard, E.; Jin, D.; Takai, S.; Miyazaki, M.; Brochu, I.; DOrleans-Juste, P. Chymase-dependent conversion of Big endothelin-1 in the mouse in vivo (2009), J. Pharmacol. Exp. Ther., 328, 540-548.
[De Filippis 2014] De Filippis, D.; Russo, A.; De Stefano, D.; Cipriano, M.; Esposito, D.; Grassia, G.; Carnuccio, R.; Russo, G.; Iuvone, T. Palmitoylethanolamide inhibits rMCP-5 expression by regulating MITF activation in rat chronic granulomatous inflammation (2014), Eur. J. Pharmacol., 725, 64-69.
[Stevens 2017] Stevens, R.L.; McNeil, H.P.; Wensing, L.A.; Shin, K.; Wong, G.W.; Hansbro, P.M.; Krilis, S.A. Experimental arthritis is dependent on mouse mast cell protease-5 (2017), J. Biol. Chem., 292, 5392-5404 .